Caption: Amino acid metabolic pathway. This figure was drawn based on ARGININE BIOSYNTHESIS (mmu00220), ALANINE, ASPARATE AND GLUTAMATE METABOLISM (mmu00250), GLYCINE, SERINE AND THREONINE METABOLISM (mmu00260), CYSTEINE AND METHIONINE METABOLISM (mmu00270), VALINE, LEUCINE AND ISOLEUCINE DEGRADATION (mmu00280), LYSINE DEGRADATION (mmu00310), ARGININE BIOSYNTHESIS (mmu00220), ARGININE AND PROLINE METABOLISM (mmu00330), HISTIDINE METABOLISM (mmu00340), TYROSINE METABOLISM (mmu0350), PHENYLALANINE METABOLISM (mmu00360), and TRYPTOPHAN METABOLISM (mmu00380) pathway maps obtained from the KEGG website.
Paper: Amino Acid Metabolism and Autophagy in Skeletal Development and Homeostasis. Akiko Suzuki, et al. Bone. ;146:115881-115881. PMC8462526, F1
Pathway figure: Amino Acid Metabolism and Autophagy in Skeletal Development and Homeostasis
